00623 - Toluene degradation in Parageobacillus thermoglucosidasius
Subsystem of Parageobacillus thermoglucosidasius NCIMB 11955 genome-scale model (BioModels BIOMD0000001084), a genome-scale metabolic model of Parageobacillus thermoglucosidasius. It holds 11 reactions and 4 genes.

- NAD+ + (S)-3-Hydroxybutanoyl-CoA <-> Acetoacetyl-CoA + NADH + H+ in the cytosol. (S)-3-Hydroxybutanoyl-CoA:NAD+ oxidoreductase (EC 1.1.1.35), encoded by RTMO02306.
- Toluene + NADPH + Oxygen + H+ -> Water + 3-Cresol + NADP+ in the cytosol. Toluene,NADPH:oxogen oxidoreductase (3-hydroxylating) (EC 1.14.13.-), encoded by RTMO01898.
- 3-Cresol + NADPH + Oxygen + H+ -> Water + NADP+ + 2,3-Dihydroxytoluene in the cytosol. 3-Cresol,NADPH:oxogen oxidoreductase (2-hydroxylating) (EC 1.14.13.7), encoded by RTMO01898.
- (S)-3-Hydroxyhexadecanoyl-CoA + NAD+ <-> 3-Oxopalmitoyl-CoA + NADH + H+ in the cytosol. (S)-3-Hydroxyhexadecanoyl-CoA:NAD+ oxidoreductase (EC 1.1.1.35, 1.1.1.211), encoded by RTMO02306.
- (S)-3-Hydroxytetradecanoyl-CoA + NAD+ <-> 3-Oxotetradecanoyl-CoA + NADH + H+ in the cytosol. (S)-3-Hydroxytetradecanoyl-CoA:NAD+ oxidoreductase (EC 1.1.1.35, 1.1.1.211), encoded by RTMO02306.
- (S)-3-Hydroxydodecanoyl-CoA + NAD+ <-> 3-Oxododecanoyl-CoA + NADH + H+ in the cytosol. (S)-3-hydroxydodecanoyl-CoA:NAD+ oxidoreductase (EC 1.1.1.35, 1.1.1.211), encoded by RTMO02306.
- (S)-Hydroxydecanoyl-CoA + NAD+ <-> 3-Oxodecanoyl-CoA + NADH + H+ in the cytosol. (S)-hydroxydecanoyl-CoA:NAD+ oxidoreductase (EC 1.1.1.35, 1.1.1.211), encoded by RTMO02306.
- (S)-Hydroxyoctanoyl-CoA + NAD+ <-> 3-Oxooctanoyl-CoA + NADH + H+ in the cytosol. (S)-hydroxyoctanoyl-CoA:NAD+ oxidoreductase (EC 1.1.1.35, 1.1.1.211), encoded by RTMO02306.
- (S)-Hydroxyhexanoyl-CoA + NAD+ <-> 3-Oxohexanoyl-CoA + NADH + H+ in the cytosol. (S)-hydroxyhexanoyl-CoA:NAD+ oxidoreductase (EC 1.1.1.35, 1.1.1.211), encoded by RTMO02306.
- p-Benzenediol + NADPH + Oxygen + H+ -> Water + NADP+ + hydroxyquinol in the cytosol. Phenol hydratase (EC 1.14.13.7), encoded by RTMO06188.
- NADPH + Salicyl + Oxygen + H+ -> Water + NADP+ + 2,3-dihydroxybenzyl alcohol in the cytosol. Phenol hydratase (EC 1.14.13.7), encoded by RTMO06191.

Genes: RTMO02306, RTMO01898, RTMO06188, RTMO06191